MNXR113855: S-adenosyl-L-methionine:Nalpha-methyl-L-histidine Nalpha-methyltransferase

Reaction: S-adenosyl-L-homocysteine + H(+) + N(alpha),N(alpha)-dimethyl-L-histidine = S-adenosyl-L-methionine + N(alpha)-methyl-L-histidine
Mass and charge balanced.
Compounds:
- S-adenosyl-L-homocysteine (MNXM1102167; chebi:57856), C14H20N6O5S, charge 0, SMILES NC1=NC=NC2=C1N=CN2[C@@H]1O[C@H](CSCC[C@H]([NH3+])C(=O)[O-])[C@@H](O)[C@H]1O
- H(+) (MNXM1; mnx:PROTON), H, charge 1, SMILES [H+]
- N(alpha),N(alpha)-dimethyl-L-histidine (MNXM3662; chebi:57610), C8H13N3O2, charge 0, SMILES C[NH+](C)[C@@H](CC1=CNC=N1)C(=O)[O-]
- S-adenosyl-L-methionine (MNXM1363767; chebi:59789), C15H23N6O5S, charge 1, SMILES C[S+](CC[C@H]([NH3+])C(=O)[O-])C[C@H]1O[C@@H](N2C=NC3=C2N=CN=C3N)[C@H](O)[C@@H]1O
- N(alpha)-methyl-L-histidine (MNXM92466; chebi:75895), C7H11N3O2, charge 0, SMILES C[NH2+][C@@H](CC1=CNC=N1)C(=O)[O-]
EC numbers: 2.1.1.44 (L-histidine N(alpha)-methyltransferase)

The same reaction in each source database:
- KEGG R10524 (S-adenosyl-L-methionine:Nalpha-methyl-L-histidine Nalpha-methyltransferase): S-Adenosyl-L-methionine + Nalpha-Methylhistidine <=> S-Adenosyl-L-homocysteine + N,N-Dimethylhistidine
- MetaCyc RXN-14437: S-adenosyl-L-methionine + Nalpha-methyl-L-histidine => Nalpha,Nalpha-dimethyl-L-histidine + S-adenosyl-L-homocysteine + H+
- Rhea 38479: N(alpha)-methyl-L-histidine + S-adenosyl-L-methionine = N(alpha),N(alpha)-dimethyl-L-histidine + S-adenosyl-L-homocysteine + H(+)
- ModelSEED rxn40300 (S-adenosyl-L-methionine:Nalpha-methyl-L-histidine Nalpha-methyltransferase): S-Adenosyl-L-methionine + N-Methyl-L-histidine = S-Adenosyl-homocysteine + H+ + Nalpha,Nalpha-Dimethyl-L-histidine
